Relations of Homo sapiens ELP6 in Comparative Toxicogenomics Database, through Pathway Commons
This database curates links between chemicals and genes. Its gene-to-gene pairs are inferred by rule, often only because both genes are linked to the same chemical, so the cited papers may not show a direct effect.

ELP6 has its expression controlled by NOG [PMID 27188386].
ELP6 has its state changed by CXCL8 [PMID 25435355, 28238931]; HSPA1A [PMID 25435355, 31730894].
ELP6 is affected by 2,2',4,4'-Tetrabromodiphenyl ether [PMID 19095052]; 2-methylcholine [PMID 21179406]; Arsenic Trioxide [PMID 25555879]; Butylparaben [PMID 17121429]; Copper [PMID 20971185]; Enterolactone [PMID 19167446]; L-ascorbic acid [PMID 25555879]; acrylamide [PMID 32763439]; benzo[a]pyrene [PMID 25435355, 27901495]; bisphenol A [PMID 31601247]; cisplatin [PMID 27594783]; coumestrol [PMID 19167446]; diuron [PMID 35967413]; dorsomorphin [PMID 27188386]; ethanol [PMID 29432896]; fulvestrant [PMID 31601247]; glycidyl methacrylate [PMID 36641056]; hydrogen peroxide [PMID 18951874, 21179406]; isobutanol [PMID 29432896]; lead(0) [PMID 28903495]; leflunomide [PMID 28988120]; nickel atom [PMID 24768652]; paracetamol [PMID 22230336]; sunitinib [PMID 31533062]; temozolomide [PMID 31758290].
ELP6 is affected by theophylline [PMID 18951874]; trichostatin A [PMID 28542535]; valproic acid [PMID 26272509, 27188386, 29154799].